MNXR199301: reaction in the MetaNetX namespace

Reaction: 17-dehydrostemmadenine (MNXM746788) = 3,17-didehydrostemmadenine (MNXM746789)
Not balanced or not checked.

The same reaction in each source database:
- KEGG R13348: 3,17-Didehydrostemmadenine <=> 17-Dehydrostemmadenine
